CCN5 (WNT1 inducible signaling pathway protein 2)
Signalling relations curated in SPIKE. Organism: Homo sapiens.

- Upstream: MIR449A inhibits (-) CCN5. Luciferase activity assay [Iliopoulos 2009, PMID 19351815]
- Upstream: AR activates (+) CCN5 by transcription regulation [Asirvatham 2006, PMID 16195407]